The Phage T1 Holin (T1 Holin) Family (TC 1.E.37)
================================================

Transporter Classification Database family. Class 1: Channels/Pores; subclass 1.E: Holins. 4 transport systems.

1.E.37.1.1  Enterobacterial phage T1 holin, Gp13 of 71 aas and 1 TMS (Catalão et al. 2012).
Example: Gp13 of enterobacterial phage T1 [Entrobacterial phage]
Protein: 13 (Q6XQ99) - Holin - Escherichia phage T1 (Bacteriophage T1) - 1 TMS

1.E.37.1.2  Gp9 holin (putative) of phage phiE49; 55 aas; 1 TMS
Example: Gp9 holin of E. coli phage phiE49 [E. coli phage]
Protein: F8UBR9 - Gp9 - Escherichia phage phiEB49 - 1 TMS

1.E.37.1.3  Holin of 71 aas and 1 TMS at about residue 30.
Example: Holin of Klebsiella phage Shelby
Substrates: protein
Protein: YP_009903423.1 - holin - Klebsiella phage Shelby - 1 TMS

1.E.37.1.4  Holin of 71 aas and 1 TMS at about residue 40.
Example: Holin of Klebsiella phage Shelby
Substrates: protein
Protein: YP_009903423.1 - holin - Klebsiella phage Shelby - 1 TMS